Control of calcium oscillations by membrane fluxes (CellML model, repository ModelEngineering/ExplorerSB)

Publication: PMID 14734814

This CellML model runs in both OpenCell and COR. The units have been checked and they are consistent. Note that the published paper alone does not contain the full set of equations required to describe the complete model. As stated in the paper, certain equtions were taken from a previously published model (Sneyd and Dufour, 2002, also available as a CellML model). Where initial conditions were not defined in the paper, arbitary values were used to complete the CellML model description (for c, ce, R, O, I_1, I_2, S and A). The CellML model output looks reasonable, with Calcium oscillations generated, however it is likely the output does not perfectly match the published model description. There are no published figures of changing calcium concentration agaisnt time so we cannot confirm the accuracy of the CellML model.
ABSTRACT: It is known that Ca(2+) influx plays an important role in the modulation of inositol trisphosphate-generated Ca(2+) oscillations, but controversy over the mechanisms underlying these effects exists. In addition, the effects of blocking membrane transport or reducing Ca(2+) entry vary from one cell type to another; in some cell types oscillations persist in the absence of Ca(2+) entry (although their frequency is affected), whereas in other cell types oscillations depend on Ca(2+) entry. We present theoretical and experimental evidence that membrane transport can control oscillations by controlling the total amount of Ca(2+) in the cell (the Ca(2+) load). Our model predicts that the cell can be balanced at a point where small changes in the Ca(2+) load can move the cell into or out of oscillatory regions, resulting in the appearance or disappearance of oscillations. Our theoretical predictions are verified by experimental results from HEK293 cells. We predict that the role of Ca(2+) influx during an oscillation is to replenish the Ca(2+) load of the cell. Despite this prediction, even during the peak of an oscillation the cell or the endoplasmic reticulum may not be measurably depleted of Ca(2+).
The original paper reference is cited below:
Control of calcium oscillations by membrane fluxes, J. Sneyd, K. Tsaneva-Atanasova, D. I. Yule, J. L. Thompson, and T. J. Shuttleworth, 2004, PNAS, 101, 1392-1396. PubMed ID: 14734814

Component c
  values: c = 0.01 micromolar, delta = 0.1
  d(c)/dtime = J_IPR - J_serca + delta * (J_in - J_pm)
Component ce
  values: ce = 0.01 micromolar, gamma = 5.4
  d(ce)/dtime = gamma * (J_serca - J_IPR)
Component p
  values: p = 10 micromolar
Component J_IPR
  values: kf = 0.96 first order rate constant, g1 = 0.002 first order rate constant
  J_IPR = (kf * (0.1 * O + 0.9 * A)^4 + g1) * (ce - c)
Component R
  values: R = 0.16
  d(R)/dtime = phi_2_ * O - (phi_2 * p * R + phi_1 * R) + (l_2_ + k_1_) * I_1
Component O
  values: O = 0.01
  d(O)/dtime = phi_2 * p * R - (phi_2_ + phi_4 + 1 * phi_3) * O + phi_4_ * A + k_3_ * S
Component I_1
  values: I_1 = 0.16
  d(I_1)/dtime = phi_1 * R - (k_1_ + l_2_) * I_1
Component I_2
  values: I_2 = 0.16
  d(I_2)/dtime = phi_5 * A - (k_1_ + l_2_) * I_2
Component S
  values: S = 0.16
  d(S)/dtime = 1 * phi_3 * O - k_3_ * S
Component A
  values: A = 0.16
  d(A)/dtime = phi_4 * O - (phi_4_ * A + phi_5 * A) + (k_1_ + l_2_) * I_2
Component IPR_parameters
  values: k_1 = 0.64 second order rate constant, k_1_ = 0.04 first order rate constant, k_2 = 37.4 second order rate constant, k_2_ = 1.4 first order rate constant, k_3 = 0.11 second order rate constant, k_3_ = 29.8 first order rate constant, k_4 = 4 second order rate constant, k_4_ = 0.54 first order rate constant, l_2 = 1.7 first order rate constant, l_2_ = 0.8 first order rate constant, l_4 = 1.7 second order rate constant, l_4_ = 2.5 second order rate constant, l_6 = 4707 first order rate constant, l_6_ = 11.4 first order rate constant, L_1 = 0.12 micromolar, L_3 = 0.025 micromolar, L_5 = 54.7 micromolar
  phi_1 = (k_1 * L_1 + l_2) * c / (L_1 + c * (1 + L_1 / L_3))
  phi_2 = (k_2 * L_3 + l_4 * c) / (L_3 + c * (1 + L_3 / L_1))
  phi_2_ = (k_2_ + l_4_ * c) / (1 + c / L_5)
  phi_3 = k_3 * L_5 / (c + L_5)
  phi_4 = (k_4 * L_5 + l_6) * c / (c + L_5)
  phi_4_ = L_1 * (k_4_ + l_6_) / (c + L_1)
  phi_5 = (k_1 * L_1 + l_2) * c / (c + L_1)
Component J_serca
  values: Vs = 120 micromolar2 per second, Ks = 0.18 micromolar
  J_serca = Vs * c / (Ks + c) * 1 / ce
Component J_pm
  values: Vp = 28 flux, Kp = 0.42 micromolar
  J_pm = Vp * c^2 / (Kp^2 + c^2)
Component J_in
  values: alpha1 = 0.03 flux, alpha2 = 0.2 first order rate constant
  J_in = alpha1 + alpha2 * p